Pathway figure: The potential mechanism underlying the electroacupuncture (EA)-mediated analgesic effect
Paper: Effect of Acupuncture on the p38 Signaling Pathway in Several Nervous System Diseases: A Systematic Review. Tzu-Hsuan Wei, et al. Int J Mol Sci. 2020 Jul;21(13):4693. PMC7370084, Figure 6

Caption: Schematic of the potential mechanism underlying the electroacupuncture (EA)-mediated analgesic effect. Noxious stimuli including heat or proinflammatory cytokines are transduced by the transient receptor potential vanilloid 1 (TRPV1) into the cells, thus phosphorylating and activating p38, which translocates from the cytosol to the nucleus and promotes transcription by affecting cAMP response element-binding protein (CREB), thus upregulating specific proteins including inflammatory cytokines or inducing apoptosis. These noxious stimuli can also directly activate protein kinase C (PKC). Nociception regulation by TRPV1 and Nav1.7/1.8 receptor stimulation in the peripheral nerves propagates the signal through the ascending pathway and upregulates proinflammatory cytokines including cyclooxygenase-2 (COX-2) and tumor necrosis factor-α (TNFα) in the central nervous system, and the signal is then perceived as “pain”. Chronic pain re-emerges when nociceptive signals cause prolonged stimulation through hippocampal N-methyl-D-aspartate receptor (NMDA) receptors and some other areas of the limbic system, and the signals are transmitted through the descending pathway, stimulating TRPV4 and triggering pain. Endogenic analgesic mechanisms involve the release of opioidergic substances that bind to γ-aminobutyric acidergic (GABAergic) receptors and μ- or δ-opioid receptors that act locally in the central nervous system and inhibit the descending pain pathway. EA exerts therapeutic effects by inhibiting the ascending pain pathway and intracellular p38-mediated inflammatory pathway by stimulating peripheral opioid receptors. Furthermore, EA promotes endogenic analgesic mechanisms, thus exerting immediate local analgesic effects and rescuing CNS-induced chronic pain.
